Type: synthetic organic

Targets:
TCDD inducible poly(ADP-ribose) polymerase [TIPARP] (inhibitor, inhibition; pIC50 8.5; human; PMID 35500474)
TCDD inducible poly(ADP-ribose) polymerase [TIPARP] (inhibitor, inhibition; pKd 9.7; human; PMID 35608571)

Ligand: atamparib